CHRNA7 nAChR activity in synaptic transmission involved in micturition. (Human)
Organism: Homo sapiens
Type: Gene Ontology causal activity model

Activities:
1. acetylcholine-gated monoatomic cation-selective channel activity, enabled by CHRNA7 [direct assay: PMID 33735609]
   calcium(2+) (located in endoplasmic reticulum) => calcium(2+) (located in cytoplasm) [PMID 33735609]
   occurs in: endoplasmic reticulum membrane (part of urothelial cell) [GO_REF:0000024]
   part of: acetylcholine receptor signaling pathway (part of synaptic transmission involved in micturition) [PMID 33735609]
   small-molecule activator (+): choline

Gene products: CHRNA7